RHEA:33271: a triacyl-sn-glycerol + H2O = a 1,2-diacyl-sn-glycerol + a fatty acid + H(+)

Participants:
- a triacyl-sn-glycerol [triacyl-sn-glycerol]: CHEBI:64615; formula C6H5O6R3, charge 0; SMILES [1*]C(=O)OC[C@H](COC([3*])=O)OC([2*])=O
- H2O [water]: CHEBI:15377; formula H2O, charge 0; SMILES O
- a 1,2-diacyl-sn-glycerol [1,2-diacyl-sn-glycerol]: CHEBI:17815; formula C5H6O5R2, charge 0; SMILES [1*]C(=O)OC[C@H](CO)OC([2*])=O
- a fatty acid [fatty acid anion]: CHEBI:28868; formula CO2R, charge -1; SMILES *C(=O)[O-]
- H(+) [hydron]: CHEBI:15378; formula H, charge 1; SMILES [H+]
Reaction SMILES (left to right): [1*]C(=O)OC[C@H](COC([3*])=O)OC([2*])=O.[H]O[H]>>[1*]C(=O)OC[C@H](CO)OC([2*])=O.*C(=O)[O-].[H+]
Status: approved, chemically balanced.
Gene Ontology function: GO:0004806 triacylglycerol lipase activity
Cross-references: MetaCyc TRIACYLGLYCEROL-LIPASE-RXN; KEGG R01369
Specific form of: a triacyl-sn-glycerol + H2O = a 1,2-diacylglycerol + a fatty acid + H(+) (RHEA:44864)

Literature: PMID:11717312
